A biochemical reaction

Equation:
2-Oxo-7-methylthioheptanoic acid + L-Amino acid <=> Trihomomethionine + 2-Oxo acid

Compounds:
* L-Amino acid (C00151, C2H4NO2R)
* 2-Oxo acid (C00161, C2HO3R)
* 2-Oxo-7-methylthioheptanoic acid (C17220, C8H14O3S)
* Trihomomethionine (C17221, C8H17NO2S)

Substrate-product pairs:
* 2-Oxo-7-methylthioheptanoic acid / Trihomomethionine (RC00006)
* L-Amino acid / 2-Oxo acid (RC00025)

Pathways:
* 2-Oxocarboxylic acid metabolism (map01210)

The reaction described above: trihomomethionine:2-oxo-acid aminotransferase
KEGG reaction R08630

Enzymes:
* (EC 2.6.1.-)
